Human papillomavirus infection
KEGG reference pathway map05165
Class: Human Diseases > Infectious disease: viral

Human papillomavirus (HPV) is a non-enveloped, double-stranded DNA virus. HPV infect mucoal and cutaneous epithelium resulting in several types of pathologies, most notably, cervical cancer. All types of HPV share a common genomic structure and encode eight proteins: E1, E2, E4, E5, E6, and E7 (early) and L1 and L2 (late). It has been demonstrated that E1 and E2 are involved in viral transcription and replication. The functions of the E4 protein is not yet fully understood. E5, E6, and E7 act as oncoproteins. E5 inhibits the V-ATPase, prolonging EGFR signaling and thereby promoting cell proliferation. The expression of E6 and E7 not only inhibits the tumor suppressors p53 and Rb, but also alters additional signalling pathways. Among these pathways, PI3K/Akt signalling cascade plays a very important role in HPV-induced carcinogenesis. The L1 and L2 proteins form icosahedral capsids for progeny virion generation.

## Interactions and regulation
- Key: -> activation, -| inhibition, => induced expression, =| repressed expression, --- binding, -+- dissociation, ..> indirect effect, -/- lost interaction, ... state change.
- WNT1 group (WNT1, WNT2, WNT3, WNT4, WNT5, WNT6, WNT7, WNT8, WNT9, WNT10, WNT11, WNT16) -> FZD1_7 group (FZD1_7, FZD2, FZD3, FZD4, FZD5_8, FZD6, FZD9_10)
- FZD1_7 group -> DVL
- DVL -| GSK3B
- Alphapapillomavirus protein E6 --- DVL
- the complex of GSK3B + AXIN1/AXIN2 + APC -| CTNNB1
- the complex of PARD6 + PRKCI/PRKCZ + CDC42 + PARD3 --- the complex of AIP3 + PTEN
- TLR3 -> TRIF
- TRIF -> TRAF3
- TRAF3 -> the complex of IKBKE + TBK1
- the complex of IKBKE + TBK1 -> IRF3
- IRF3 => IFNB
- the complex of Alphapapillomavirus protein E6 + UBE3A -> CTNNB1
- CTNNB1 --- TERT
- TERT --- TCF7/TCF7L1/TCF7L2
- VWF group (VWF, THBS1, THBS2S, FN1, COL1A, COL2A, COL4A, COL6A, COL9A, LAMA1_2, LAMA3_5, LAMA4, LAMB1, LAMB2, LAMB3, LAMB4, LAMC1, LAMC2, LAMC3, CHAD, RELN, SPP1, VTN, TN, IBSP) -> the complex of ITGA1 group (ITGA1, ITGA2, ITGA2B, ITGA3, ITGA4, ITGA5, ITGA6, ITGA7, ITGA8, ITGA9, ITGA10, ITGA11, ITGAV) + ITGB1 group (ITGB1, ITGB3, ITGB4, ITGB5, ITGB6, ITGB7, ITGB8) + PTK2
- TNF -> TNFRSF1A
- TNFSF6 -> TNFRSF6
- TNFRSF6 -> FADD
- FADD -> CASP8
- CASP8 -> CASP3
- TRADD -> FADD
- PTK2 -> PXN
- Alphapapillomavirus protein E6 -| IRF3; EP300; TADA3; TNFRSF1A; FADD; CASP8; SLC9A3R1; PTEN; BAK; BAD
- Alphapapillomavirus protein E6 --- UBE3A
- UBE3A -| the complex of CRB3 + INADL + MPP5; the complex of AIP3 + PTEN; the complex of SCRIB + DLG1/DLG2/DLG3 + LLGL
- TADA3 -> TP53
- EP300 -> TP53
- PTEN -| Phosphatidylinositol-3,4,5-trisphosphate
- Phosphatidylinositol-3,4,5-trisphosphate -> AKT
- AKT -| the complex of TSC1 + TSC2; FOXO1
- AKT -| BAD; GSK3B (phosphorylation)
- AKT -> IKBKG/IKBKA/IKBKB; MDM2 (phosphorylation)
- AKT -> VEGFA (indirect effect)
- the complex of TSC1 + TSC2 -| RHEB
- RHEB -> MTOR
- MTOR -> RPS6KB (phosphorylation)
- MTOR -| EIF4EBP1 (phosphorylation)
- IKBKG/IKBKA/IKBKB -> NFKB1/RELA (indirect effect)
- GSK3B -| CCND1 (phosphorylation)
- FOXO1 => CDKN1B; CDKN1A
- CDKN1A -| the complex of CDK2 + CCNE
- the complex of CDK2 + CCNE -> RB1/RBL1/RBL2
- RB1/RBL1/RBL2 -+- transcription factor E2F1
- RB1/RBL1/RBL2 -> Alphapapillomavirus protein E7
- Alphapapillomavirus protein E7 -| CDKN1B
- Alphapapillomavirus protein E7 -> PSMC1
- PSMC1 -> RB1/RBL1/RBL2
- CDKN1B -| the complex of CDK4/CDK6 + CCND1/CCND2/CCND3; the complex of CDK2 + CCNE
- the complex of CDK4/CDK6 + CCND1/CCND2/CCND3 -> RB1/RBL1/RBL2
- transcription factor E2F1 => CCNA; CCNE
- MDM2 -| TP53
- UBE3A -| the complex of TSC1 + TSC2 (phosphorylation)
- UBE3A -| TP53
- TP53 => CDKN1B; CDKN1A
- Alphapapillomavirus protein E7 -| PPP2C group (PPP2C, PPP2R1, PPP2R2, PPP2R3, PPP2R5)
- PPP2C group -| AKT
- Alphapapillomavirus replication protein E1 --- Alphapapillomavirus regulatory protein E2
- Alphapapillomavirus protein E5 -| CDKN1B
- Alphapapillomavirus protein E7 -> ATM; ATR; the complex of CDK2 + CCNE
- EGF -> EGFR
- EGFR -> GRB2
- EGFR => PTGS2
- EGFR -> PIK3CA_B_D/PIK3R1_2_3 (indirect effect)
- PIK3CA_B_D/PIK3R1_2_3 -> Phosphatidylinositol-3,4,5-trisphosphate
- PTGS2 -> Prostaglandin E2
- GRB2 -> SOS
- SOS -> HRAS/KRAS/NRAS
- HRAS/KRAS/NRAS -> RAF1
- RAF1 -> MAP2K1/MAP2K2 (phosphorylation)
- MAP2K1/MAP2K2 -> ERK (phosphorylation)
- Alphapapillomavirus protein E5 -> PDGFRB
- PDGFRB -> PIK3CA_B_D/PIK3R1_2_3; GRB2
- Alphapapillomavirus protein E5 -| the complex of BCAP31 + MHC1; ATPeV1A group (ATPeV1A, ATPeV1B, ATPeV1C, ATPeV1D, ATPeV1E, ATPeV1F, ATPeV1G, ATPeV1H, ATPeV0A, ATPeV0D, ATPeV0E, ATPeV0C, ATPeV0B, ATPeVS1)
- ATPeV1A group -| EGFR
- UBE3A -| NFX1
- NFX1 =| TERT
- the complex of HDAC1_2 + CHD4 + Alphapapillomavirus protein E7 -| IRF1
- IRF1 => IFNB
- Alphapapillomavirus protein E7 -| TBP
- Prostaglandin E2 -> PTGER4
- PTGER4 -> GNAS
- GNAS -> 3',5'-Cyclic AMP (indirect effect)
- 3',5'-Cyclic AMP -> PKA
- PKA -> CREB1/CREB3/CREB5
- PKA -| BAX (phosphorylation)
- CREB1/CREB3/CREB5 => PTGER4
- IFNA/IFNB -> the complex of IFNAR1 + IFNAR2
- the complex of IFNAR1 + IFNAR2 -> STAT2
- the complex of IFNAR1 + IFNAR2 --- JAK1; TYK2
- STAT2 --- STAT1
- Alphapapillomavirus protein E7 -> UBR4; TUBG
- Alphapapillomavirus protein E7 -| PK
- Alphapapillomavirus protein E6 -| TYK2
- Alphapapillomavirus protein E6 => JAG1 (indirect effect)
- Alphapapillomavirus protein E6 -| FNG (expression)
- Alphapapillomavirus protein E6 -| STAT1 (indirect effect)
- Alphapapillomavirus protein E6 -> the complex of NFX1 + PSEN1
- STAT1 --- STAT2
- JAG1 -> NOTCH1 group (NOTCH1, NOTCH2, NOTCH3, NOTCH4)
- FNG -| NOTCH1 group
- the complex of NFX1 + PSEN1 => NOTCH1 group (indirect effect)
- Alphapapillomavirus protein E7 -| IRF9
- IRF9 --- the complex of STAT1 + STAT2
- the complex of STAT1 + STAT2 => EIF2AK2; OASL; MX; ISG15
- the complex of NOTCH1 group + RBPSUH + MAML => HES1 group (HES1, HES2_6_7, HES3, HES4, HES5); HEY

## Orthologs on the map
- wingless-type MMTV integration site family, member 2 (WNT2, K00182): human WNT2, WNT2B
- wingless-type MMTV integration site family, member 3 (WNT3, K00312): human WNT3, WNT3A
- wingless-type MMTV integration site family, member 4 (WNT4, K00408): human WNT4
- wingless-type MMTV integration site family, member 5 (WNT5, K00444): human WNT5A, WNT5B
- wingless-type MMTV integration site family, member 6 (WNT6, K00445): human WNT6
- wingless-type MMTV integration site family, member 7 (WNT7, K00572): human WNT7A, WNT7B
- wingless-type MMTV integration site family, member 8 (WNT8, K00714): human WNT8A, WNT8B
- pyruvate kinase (PK, pyk, K00873) [EC 2.7.1.40]: human PKM; budding yeast CDC19, PYK2; E. coli pykF, pykA
- phosphatidylinositol-4,5-bisphosphate 3-kinase catalytic subunit alpha/beta/delta (PIK3CA_B_D, K00922) [EC 2.7.1.153]: human PIK3CA, PIK3CB, PIK3CD, PIK3CG
- wingless-type MMTV integration site family, member 9 (WNT9, K01064): human WNT9A, WNT9B
- phosphatidylinositol-3,4,5-trisphosphate 3-phosphatase and dual-specificity protein phosphatase PTEN (PTEN, K01110) [EC 3.1.3.16, 3.1.3.48, 3.1.3.67]: human PTEN; budding yeast TEP1
- wingless-type MMTV integration site family, member 10 (WNT10, K01357): human WNT10B, WNT10A
- wingless-type MMTV integration site family, member 11 (WNT11, K01384): human WNT11
- wingless-type MMTV integration site family, member 16 (WNT16, K01558): human WNT16
- adenomatosis polyposis coli protein (APC, K02085): human APC2, APC
- cyclin-dependent kinase 4 (CDK4, K02089) [EC 2.7.11.22]: human CDK4
- cyclin-dependent kinase 6 (CDK6, K02091) [EC 2.7.11.22]: human CDK6
- catenin beta 1 (CTNNB1, K02105): human CTNNB1
- V-type H+-transporting ATPase subunit H (ATPeV1H, K02144): human ATP6V1H; budding yeast VMA13
- V-type H+-transporting ATPase subunit A (ATPeV1A, ATP6A, K02145) [EC 7.1.2.2]: human ATP6V1A; budding yeast VMA1
- V-type H+-transporting ATPase subunit d (ATPeV0D, ATP6D, K02146): human ATP6V0D2, ATP6V0D1; budding yeast VMA6
- V-type H+-transporting ATPase subunit B (ATPeV1B, ATP6B, K02147): human ATP6V1B1, ATP6V1B2; budding yeast VMA2
- V-type H+-transporting ATPase subunit C (ATPeV1C, ATP6C, K02148): human ATP6V1C2, ATP6V1C1; budding yeast VMA5
- V-type H+-transporting ATPase subunit D (ATPeV1D, ATP6M, K02149): human ATP6V1D; budding yeast VMA8
- V-type H+-transporting ATPase subunit E (ATPeV1E, ATP6E, K02150): human ATP6V1E1, ATP6V1E2; budding yeast VMA4
- V-type H+-transporting ATPase subunit F (ATPeV1F, ATP6S14, K02151): human ATP6V1FP2, ATP6V1F; budding yeast VMA7
- V-type H+-transporting ATPase subunit G (ATPeV1G, ATP6G, K02152): human ATP6V1G3, ATP6V1G2, ATP6V1G1; budding yeast VMA10
- V-type H+-transporting ATPase subunit e (ATPeV0E, ATP6H, K02153): human ATP6V0E2, ATP6V0E1; budding yeast VMA9
- V-type H+-transporting ATPase subunit a (ATPeV0A, ATP6N, K02154): human TCIRG1, ATP6V0A2, ATP6V0A4, ATP6V0A1; budding yeast STV1, VPH1
- V-type H+-transporting ATPase 16kDa proteolipid subunit (ATPeV0C, ATP6L, K02155): human ATP6V0C; budding yeast VMA3, VMA11
- axin 1 (AXIN1, K02157): human AXIN1
- Bcl-2-antagonist of cell death (BAD, K02158): human BAD
- apoptosis regulator BAX (BAX, K02159): human BAX
- caspase 3 (CASP3, K02187) [EC 3.4.22.56]: human CASP3
- cyclin-dependent kinase 2 (CDK2, K02206) [EC 2.7.11.22]: human CDK2
- frizzled 2 (FZD2, K02235): human FZD2
- frizzled 3 (FZD3, K02329): human FZD3
- segment polarity protein dishevelled (DVL, K02353): human DVL1, DVL2, DVL3
- frizzled 4 (FZD4, fz4, K02354): human FZD4
- FAS-associated death domain protein (FADD, K02373): human FADD
- frizzled 5/8 (FZD5_8, fz2, K02375): human FZD5, FZD8
- frizzled 6 (FZD6, K02376): human FZD6
- frizzled 1/7 (FZD1_7, fz, K02432): human FZD1, FZD7
- nuclear factor NF-kappa-B p105 subunit (NFKB1, K02580): human NFKB1
- Notch 1 (NOTCH1, K02599): human NOTCH1, NOTCH2, NOTCH3, NOTCH4
- transcription factor 7 (TCF7, TCF-1, K02620): human TCF7
- phosphoinositide-3-kinase regulatory subunit alpha/beta/delta (PIK3R1_2_3, K02649): human P3R3URF-PIK3R3, PIK3R5, PIK3R1, PIK3R2, PIK3R3
- GTPase HRas (HRAS, K02833): human HRAS
- frizzled 9/10 (FZD9_10, CD349_50, K02842): human FZD10, FZD9
- 26S proteasome regulatory subunit T2 (PSMC1, RPT2, K03062): human PSMC1; budding yeast RPT2
- glycogen synthase kinase 3 beta (GSK3B, K03083) [EC 2.7.11.26]: human GSK3B
- son of sevenless (SOS, K03099): human SOS1, SOS2; budding yeast CDC25
- transcription initiation factor TFIID TATA-box-binding protein (TBP, tbp, K03120): human TBPL2, TBP, TBPL1; budding yeast SPT15
- tumor necrosis factor superfamily, member 2 (TNF, TNFA, K03156): human TNF
- tumor necrosis factor receptor superfamily member 1A (TNFRSF1A, TNFR1, K03158): human TNFRSF1A
- tumor necrosis factor receptor type 1-associated DEATH domain protein (TRADD, K03171): human TRADD
- TNF receptor-associated factor 3 (TRAF3, K03174): human TRAF3
- wingless-type MMTV integration site family, member 1 (WNT1, K03209): human WNT1
- serine/threonine-protein phosphatase 2A regulatory subunit A (PPP2R1, K03456): human PPP2R1A, PPP2R1B; budding yeast TPD3
- V-type H+-transporting ATPase 21kDa proteolipid subunit (ATPeV0B, ATP6F, K03661): human ATP6V0B; budding yeast VMA16
- V-type H+-transporting ATPase S1 subunit (ATPeVS1, ATP6S1, K03662): human ATP6AP1
- von Willebrand factor (VWF, K03900): human VWF
- partitioning defective protein 3 (PARD3, K04237): human PARD3
- prostaglandin E receptor 4 (PTGER4, K04261): human PTGER4
- protein kinase A (PKA, K04345) [EC 2.7.11.11]: human PRKACA, PRKACB, PRKACG, PRKX; budding yeast TPK1, TPK3, TPK2
- serine/threonine-protein phosphatase 2A regulatory subunit B (PPP2R2, K04354): human PPP2R2A, PPP2R2B, PPP2R2C, PPP2R2D; budding yeast CDC55
- epidermal growth factor (EGF, K04357): human EGF
- epidermal growth factor receptor (EGFR, ERBB1, K04361) [EC 2.7.10.1]: human EGFR
- growth factor receptor-bound protein 2 (GRB2, K04364): human GRB2
- RAF proto-oncogene serine/threonine-protein kinase (RAF1, K04366) [EC 2.7.11.1]: human RAF1
- mitogen-activated protein kinase kinase 1 (MAP2K1, MEK1, K04368) [EC 2.7.12.2]: human MAP2K1
- mitogen-activated protein kinase kinase 2 (MAP2K2, MEK2, K04369) [EC 2.7.12.2]: human MAP2K2
- mitogen-activated protein kinase 1/3 (ERK, MAPK1_3, K04371) [EC 2.7.11.24]: human MAPK1, MAPK3; budding yeast FUS3, KSS1
- serine/threonine-protein phosphatase 2A catalytic subunit (PPP2C, K04382) [EC 3.1.3.16]: human PPP2CA, PPP2CB; budding yeast PPH21, PPH22
- axin 2 (AXIN2, K04385): human AXIN2
- tumor necrosis factor ligand superfamily member 6 (TNFSF6, FASL, K04389): human FASLG
- tumor necrosis factor receptor superfamily member 6 (TNFRSF6, FAS, K04390): human FAS
- cell division control protein 42 (CDC42, K04393): human CDC42; budding yeast CDC42
- caspase 8 (CASP8, K04398) [EC 3.4.22.61]: human CASP8
- tumor protein p53 (TP53, P53, K04451): human TP53
- RAC serine/threonine-protein kinase (AKT, K04456) [EC 2.7.11.1]: human AKT3, AKT1, AKT2
- inhibitor of nuclear factor kappa-B kinase subunit alpha (IKBKA, IKKA, K04467) [EC 2.7.11.10]: human CHUK
- transcription factor 7-like 1 (TCF7L1, K04490): human TCF7L1
- transcription factor 7-like 2 (TCF7L2, K04491): human TCF7L2
- E1A/CREB-binding protein (EP300, CREBBP, K04498) [EC 2.3.1.48]: human CREBBP, EP300
- G1/S-specific cyclin-D1 (CCND1, K04503): human CCND1
- presenilin 1 (PSEN1, PS1, K04505) [EC 3.4.23.-]: human PSEN1
- guanine nucleotide-binding protein G(s) subunit alpha (GNAS, K04632): human GNAS
- thrombospondin 2/3/4/5 (THBS2S, K04659): human COMP, THBS2, THBS3, THBS4
- retinoblastoma-like protein 1 (RBL1, K04681): human RBL1
- ribosomal protein S6 kinase beta (RPS6KB, K04688) [EC 2.7.11.1]: human RPS6KB1, RPS6KB2
- interferon regulatory factor 9 (IRF9, ISGF3G, K04693): human IRF9
- serine-protein kinase ATM (ATM, TEL1, K04728) [EC 2.7.11.1]: human ATM; budding yeast TEL1
- transcription factor p65 (RELA, K04735): human RELA
- platelet-derived growth factor receptor beta (PDGFRB, CD140B, K05089) [EC 2.7.10.1]: human PDGFRB
- interferon receptor 1 (IFNAR1, K05130): human IFNAR1
- interferon receptor 2 (IFNAR2, K05131): human IFNAR2
- toll-like receptor 3 (TLR3, CD283, K05401): human TLR3
- TANK-binding kinase 1 (TBK1, K05410) [EC 2.7.11.10]: human TBK1
- interferon regulatory factor 3 (IRF3, K05411): human IRF3
- interferon alpha (IFNA, K05414): human IFNA1, IFNA2, IFNA4, IFNA5, IFNA6, IFNA7, IFNA8, IFNA10, IFNA13, IFNA14, IFNA16, IFNA17, IFNA21
- interferon beta (IFNB, K05415): human IFNB1
- vascular endothelial growth factor A (VEGFA, K05448): human VEGFA
- atrophin-1 interacting protein 3 (BAI1-associated protein 1) (AIP3, WWP3, K05631): human MAGI1
- laminin, gamma 1 (LAMC1, K05635): human LAMC1
- laminin, beta 1 (LAMB1, K05636): human LAMB1
- laminin, alpha 1/2 (LAMA1_2, K05637): human LAMA1, LAMA2
- fibronectin 1 (FN1, K05717): human FN1
- integrin beta 1 (ITGB1, CD29, K05719): human ITGB1
- focal adhesion kinase 1 (PTK2, FAK, K05725) [EC 2.7.10.2]: human PTK2
- paxillin (PXN, K05760): human PXN
- toll-like receptor adapter molecule 1 (TRIF, K05842): human TICAM1
- cyclic AMP-responsive element-binding protein 1 (CREB1, K05870): human CREB1
- fringe (FNG, K05948) [EC 2.4.1.222]: human LFNG, MFNG, RFNG
- jagged-1 (JAG1, CD339, K06052): human JAG1, JAG2
- recombining binding protein suppressor of hairless (RBPSUH, RBPJK, K06053): human RBPJL, RBPJ
- hairy and enhancer of split 1 (HES1, K06054): human HES1
- hairy and enhancer of split 5 (HES5, K06055): human HES5
- mastermind (MAML, K06061): human MAML3, MAML2, MAML1
- histone deacetylase 1/2 (HDAC1_2, K06067) [EC 3.5.1.98]: human HDAC1, HDAC2; budding yeast RPD3
- atypical protein kinase C iota type (PRKCI, K06069) [EC 2.7.11.13]: human PRKCI, PRKCZ
- crumbs 3 (CRB3, K06090): human CRB3
- MAGUK p55 subfamily member 5 (MPP5, PALS1, K06091): human PALS1
- InaD-like protein (INADL, PATJ, K06092): human PATJ
- partitioning defective protein 6 (PARD6, K06093): human PARD6A, PARD6G, PARD6B
- lethal(2) giant larvae protein (LLGL, K06094): human LLGL2, LLGL1
- collagen type I alpha (COL1A, K06236): human COL1A1, COL1A2, COL2A1, COL3A1, COL5A1, COL5A2, COL11A1, COL11A2, COL24A1, COL5A3, COL27A1
- collagen type IV alpha (COL4A, K06237): human COL4A1, COL4A2, COL4A3, COL4A4, COL4A5, COL4A6
- collagen type VI alpha (COL6A, K06238): human COL6A1, COL6A2, COL6A3, COL6A6, COL6A5
- laminin, alpha 3/5 (LAMA3_5, K06240): human LAMA3, LAMA5
- laminin, alpha 4 (LAMA4, K06241): human LAMA4
- laminin, beta 2 (LAMB2, K06243): human LAMB2
- laminin, beta 3 (LAMB3, K06244): human LAMB3
- laminin, beta 4 (LAMB4, K06245): human LAMB4
- laminin, gamma 2 (LAMC2, K06246): human LAMC2
- laminin, gamma 3 (LAMC3, K06247): human LAMC3
- chondroadherin (CHAD, K06248): human CHAD
- reelin (RELN, K06249) [EC 3.4.21.-]: human RELN
- secreted phosphoprotein 1 (SPP1, BNSP, K06250): human SPP1
- vitronectin (VTN, K06251): human VTN
- tenascin (TN, K06252): human TNC, TNN, TNR, TNXB
- integrin binding sialoprotein (IBSP, K06253): human IBSP
- integrin alpha 2B (ITGA2B, CD41, K06476): human ITGA2B
- integrin alpha 1 (ITGA1, CD49a, K06480): human ITGA1
- integrin alpha 2 (ITGA2, CD49b, K06481): human ITGA2
- integrin alpha 3 (ITGA3, CD49c, K06482): human ITGA3
- integrin alpha 4 (ITGA4, CD49d, K06483): human ITGA4
- integrin alpha 5 (ITGA5, CD49e, K06484): human ITGA5
- integrin alpha 6 (ITGA6, CD49f, K06485): human ITGA6
- integrin alpha V (ITGAV, CD51, K06487): human ITGAV
- integrin beta 3 (ITGB3, CD61, K06493): human ITGB3
- integrin beta 4 (ITGB4, CD104, K06525): human ITGB4
- integrin alpha 7 (ITGA7, K06583): human ITGA7
- integrin alpha 8 (ITGA8, K06584): human ITGA8
- integrin alpha 9 (ITGA9, K06585): human ITGA9
- integrin alpha 10 (ITGA10, K06586): human 101060422, ITGA10
- integrin alpha 11 (ITGA11, K06587): human ITGA11
- integrin beta 5 (ITGB5, K06588): human ITGB5
- integrin beta 6 (ITGB6, K06589): human ITGB6
- integrin beta 7 (ITGB7, K06590): human ITGB7
- integrin beta 8 (ITGB8, K06591): human ITGB8
- retinoblastoma-associated protein (RB1, K06618): human RB1
- cyclin-dependent kinase inhibitor 1B (CDKN1B, P27, K06624): human CDKN1B
- cyclin-dependent kinase inhibitor 1A (CDKN1A, P21, K06625): human CDKN1A
- G1/S-specific cyclin-E1 (CCNE, K06626): human CCNE1, CCNE2
- cyclin-A (CCNA, K06627): human CCNA2, CCNA1
- serine/threonine-protein kinase ATR (ATR, K06640) [EC 2.7.11.1]: human ATR
- E3 ubiquitin-protein ligase Mdm2 (MDM2, K06643) [EC 2.3.2.27]: human MDM2
- MHC class I antigen (MHC1, K06751): human HLA-A, HLA-B, HLA-C, HLA-E, HLA-F, HLA-G
- forkhead box protein O1 (FOXO1, K07201): human FOXO1
- serine/threonine-protein kinase mTOR (MTOR, FRAP, K07203) [EC 2.7.11.1]: human MTOR; budding yeast TOR1, TOR2
- eukaryotic translation initiation factor 4E binding protein 1 (EIF4EBP1, K07205): human EIF4EBP1
- tuberous sclerosis 1 (TSC1, K07206): human TSC1
- tuberous sclerosis 2 (TSC2, K07207): human TSC2
- Ras homolog enriched in brain (RHEB, K07208): human RHEB; budding yeast RHB1
- inhibitor of nuclear factor kappa-B kinase subunit beta (IKBKB, IKKB, K07209) [EC 2.7.11.10]: human IKBKB
- inhibitor of nuclear factor kappa-B kinase subunit gamma (IKBKG, IKKG, K07210): human IKBKG
- inhibitor of nuclear factor kappa-B kinase subunit epsilon (IKBKE, IKKE, K07211) [EC 2.7.11.10]: human IKBKE
- GTPase KRas (KRAS, KRAS2, K07827): human KRAS; budding yeast RAS2, RAS1
- GTPase NRas (NRAS, K07828): human NRAS
- collagen type IX alpha (COL9A, K08131): human COL9A1, COL9A2, COL9A3
- casein kinase 1, alpha (CSNK1A, K08957) [EC 2.7.11.1]: human CSNK1A1L, CSNK1A1
- cyclic AMP-responsive element-binding protein 5 (CREB5, CREBPA, K09047): human CREB5
- cyclic AMP-responsive element-binding protein 3 (CREB3, K09048): human CREB3, CREB3L4, CREB3L2, CREB3L3, CREB3L1
- hairy and enhancer of split 2/6/7 (HES2_6_7, K09087): human HES2, HES6, HES7
- hairy and enhancer of split 3 (HES3, K09088): human HES3
- hairy and enhancer of split 4 (HES4, K09089): human HES4
- hairy and enhancer of split related with YRPW motif (HEY, K09091): human HEY1, HEY2, HEYL
- interferon regulatory factor 1 (IRF1, K09444): human IRF1
- G1/S-specific cyclin-D2 (CCND2, K10151): human CCND2
- G1/S-specific cyclin-D3 (CCND3, K10152): human CCND3
- tubulin gamma (TUBG, K10389): human TUBG2, TUBG1; budding yeast TUB4
- ubiquitin-protein ligase E3 A (UBE3A, K10587) [EC 2.3.2.26]: human UBE3A
- E3 ubiquitin-protein ligase UBR4 (UBR4, ZUBR1, K10691) [EC 2.3.2.27]: human UBR4
- telomerase reverse transcriptase (TERT, EST2, K11126) [EC 2.7.7.49]: human TERT; budding yeast EST2
- Janus kinase 1 (JAK1, K11217) [EC 2.7.10.2]: human JAK1
- non-receptor tyrosine-protein kinase TYK2 (TYK2, K11219) [EC 2.7.10.2]: human TYK2
- signal transducer and activator of transcription 1 (STAT1, K11220): human STAT1
- signal transducer and activator of transcription 2 (STAT2, K11221): human STAT2
- transcriptional adapter 3 (TADA3, ADA3, K11315): human TADA3; budding yeast NGG1
- serine/threonine-protein phosphatase 2A regulatory subunit B'' (PPP2R3, K11583): human PPP2R3B, PPP2R3C, PPP2R3A
- serine/threonine-protein phosphatase 2A regulatory subunit B' (PPP2R5, K11584): human PPP2R5A, PPP2R5B, PPP2R5C, PPP2R5D, PPP2R5E; budding yeast RTS1
- chromodomain-helicase-DNA-binding protein 4 (CHD4, MI2B, K11643) [EC 5.6.2.-]: human CHD4
- prostaglandin-endoperoxide synthase 2 (PTGS2, COX2, K11987) [EC 1.14.99.1]: human PTGS2
- discs large protein 2 (DLG2, K12075): human DLG2, DLG3
- disks large protein 1 (DLG1, K12076): human DLG1
- ubiquitin cross-reactive protein (ISG15, K12159): human ISG15
- transcriptional repressor NF-X1 (NFX1, K12236): human NFX1; budding yeast FAP1
- sodium/hydrogen exchange regulatory cofactor NHE-RF1 (SLC9A3R1, NHERF1, K13365): human NHERF1
- B-cell receptor-associated protein 31 (BCAP31, BAP31, K14009): human BCAP31; budding yeast YET3
- Bcl-2 homologous antagonist/killer (BAK, BAK1, K14021): human BAK1
- 2'-5'-oligoadenylate synthase-like protein (OASL, K14608): human OASL
- interferon-induced GTP-binding protein Mx (MX, K14754): human MX1, MX2
- protein scribble (SCRIB, K16175): human SCRIB
- eukaryotic translation initiation factor 2-alpha kinase 2 (EIF2AK2, K16195) [EC 2.7.11.1]: human EIF2AK2
- retinoblastoma-like protein 2 (RBL2, K16332): human RBL2
- thrombospondin 1 (THBS1, K16857): human THBS1
- transcription factor E2F1 (K17454): human E2F1
- atypical protein kinase C zeta type (PRKCZ, K18952) [EC 2.7.11.13]: human PRKCZ
- Papillomaviridae major capsid protein L1 (L1, K19260)
- collagen type II alpha (COL2A, K19719): human COL2A1
- Notch 2 (NOTCH2, K20994): human NOTCH2
- Notch 3 (NOTCH3, K20995): human NOTCH3
- Notch 4 (NOTCH4, K20996): human NOTCH4
- discs large protein 3 (DLG3, K21098): human DLG3
- Alphapapillomavirus protein E6 (K21807)
- Alphapapillomavirus minor capsid protein L2 (L2, K21808)
- Alphapapillomavirus protein E7 (K21809)
- Alphapapillomavirus replication protein E1 (K21810) [EC 5.6.2.-]
- Alphapapillomavirus regulatory protein E2 (K21811)
- Alphapapillomavirus protein E5 (K21812)

## Compounds
- 3',5'-Cyclic AMP (C00575)
- Prostaglandin E2 (C00584)
- Phosphatidylinositol-3,4,5-trisphosphate (C05981)

## Network elements (human)
- HPV E6 to the Scribble/Dlg/Lgl polarity module (N00341)
- HPV E6 to MAGI-PTEN signaling pathway (N00343)
- HPV E6 to CRB3-Pals1-PATJ complex (N00345)
- HPV E6 to TLR-IRF3 signaling pathway (N00346)
- HPV E6 to p300-p21-Cell cycle G1/S (N00348)
- HPV E6 to p300-p21-Cell cycle G1/S (N00349)
- HPV E6 to extrinsic apoptotic pathway (N00350)
- HPV E6 to extrinsic apoptotic pathway (N00351)
- HPV E6 to extrinsic apoptotic pathway (N00352)
- HPV E6 to PTEN-PIP3-AKT signaling pathway (N00353)
- HPV E6 to PTEN-PIP3-AKT signaling pathway (N00354)
- HPV E7 to PP2A-AKT signaling patyway (N00356)
- HPV E6 to MTOR signaling pathway (N00357)
- HPV E6 to p21-cell cycle G1/S (N00358)
- HPV E7 to p27-cell cycle G1/S (N00359)
- HPV E7 to p27-cell cycle G1/S (N00360)
- HPV E7 to cell cycle G1/S (N00361)
- HPV E5 to p21-cell cycle G1/S (N00362)
- HPV E5 to antigen processing and presentation by MHC class I molecules (N00364)
- HPV E7 to cell cycle G1/S (N00365)
- HPV E5 to EGFR-PI3K signaling pathway (N00366)
- HPV E5 to EGFR-RAS-ERK signaling pathway (N00367)
- HPV E5 to PDGFR-PI3K signaling pathway (N00368)
- HPV E5 to PDGFR-RAS-ERK signaling pathway (N00369)
- HPV E7 to pyruvate generation (N00371)
- HPV E7 to p300-p21-Cell cycle G1/S (N00372)
- HPV E6 to NFX1-mediated transcription (N00373)
- HPV E7 to TNF-IRF1 signaling pathway (N00375)
- HPV E7 to TBP1-mediated transcription (N00376)
- HPV E6 to IFN signaling pathway (N00377)
- HPV E6 to IFN signaling pathway (N00378)
- HPV E7 to IFN signaling pathway (N00379)
- HPV E6 to Notch signaling pathway (N00380)
- HPV E6 to Notch signaling pathway (N00381)
- HPV E6 to Notch signaling pathway (N00382)
- HPV E6 to intrinsic apoptotic pathway (N00383)
- HPV E6 to intrinsic apoptotic pathway (N00384)

## Related pathways
- NF-kappa B signaling pathway (map04064)
- Cell cycle (map04110)
- p53 signaling pathway (map04115)
- mTOR signaling pathway (map04150)
- PI3K-Akt signaling pathway (map04151)
- Apoptosis (map04210)
- Wnt signaling pathway (map04310)
- Notch signaling pathway (map04330)
- Focal adhesion (map04510)
- Adherens junction (map04520)
- Tight junction (map04530)
- Antigen processing and presentation (map04612)
- Toll-like receptor signaling pathway (map04620)
- JAK-STAT signaling pathway (map04630)

## References
- Moody CA and Laimins LA. Human papillomavirus oncoproteins: pathways to transformation. Nat Rev Cancer 10:550-60 (2010) doi:10.1038/nrc2886
- Chen J. Signaling pathways in HPV-associated cancers and therapeutic implications. Rev Med Virol 25 Suppl 1:24-53 (2015) doi:10.1002/rmv.1823
- Tummers B and Burg SH. High-risk human papillomavirus targets crossroads in immune signaling. Viruses 7:2485-506 (2015) doi:10.3390/v7052485
- Lehoux M et al. Molecular mechanisms of human papillomavirus-induced carcinogenesis. Public Health Genomics 12:268-80 (2009) doi:10.1159/000214918
- Pang CL and Thierry F. Human papillomavirus proteins as prospective therapeutic targets. Microb Pathog 58:55-65 (2013) doi:10.1016/j.micpath.2012.11.002
- Yugawa T and Kiyono T. Molecular mechanisms of cervical carcinogenesis by high-risk human papillomaviruses: novel functions of E6 and E7 oncoproteins. Rev Med Virol 19:97-113 (2009) doi:10.1002/rmv.605
- Narisawa-Saito M and Kiyono T. Basic mechanisms of high-risk human papillomavirus-induced carcinogenesis: roles of E6 and E7 proteins. Cancer Sci 98:1505-11 (2007) doi:10.1111/j.1349-7006.2007.00546.x
- Wolf JK and Ramirez PT. The molecular biology of cervical cancer. Cancer Invest 19:621-9 (2001) doi:10.1081/CNV-100104290
- zur Hausen H. Papillomaviruses causing cancer: evasion from host-cell control in early events in carcinogenesis. J Natl Cancer Inst 92:690-8 (2000) doi:10.1093/jnci/92.9.690
- Kim YT and Zhao M. Aberrant cell cycle regulation in cervical carcinoma. Yonsei Med J 46:597-613 (2005) doi:10.3349/ymj.2005.46.5.597
- McCance DJ. Human papillomaviruses and cell signaling. Sci STKE 2005:pe29 (2005) doi:10.1126/stke.2882005pe29
- Motoyama S et al. The role of human papilloma virus in the molecular biology of cervical carcinogenesis. Kobe J Med Sci 50:9-19 (2004)
- Tommasino M. The human papillomavirus family and its role in carcinogenesis. Semin Cancer Biol 26:13-21 (2014) doi:10.1016/j.semcancer.2013.11.002
- Bello JO et al. Regulation of the Wnt/beta-Catenin Signaling Pathway by Human Papillomavirus E6 and E7 Oncoproteins. Viruses 7:4734-55 (2015) doi:10.3390/v7082842
- Shah M et al. In silico mechanistic analysis of IRF3 inactivation and high-risk HPV E6 species-dependent drug response. Sci Rep 5:13446 (2015) doi:10.1038/srep13446
- James CD and Roberts S. Viral Interactions with PDZ Domain-Containing Proteins-An Oncogenic Trait? Pathogens 5:8 (2016) doi:10.3390/pathogens5010008
- Ganti K et al. The Human Papillomavirus E6 PDZ Binding Motif: From Life Cycle to Malignancy. Viruses 7:3530-51 (2015) doi:10.3390/v7072785
- Subbaiah VK et al. PDZ domains: the building blocks regulating tumorigenesis. Biochem J 439:195-205 (2011) doi:10.1042/BJ20110903
- Banks L et al. Human tumour viruses and the deregulation of cell polarity in cancer. Nat Rev Cancer 12:877-86 (2012) doi:10.1038/nrc3400
- Thomas M et al. Human papillomaviruses, cervical cancer and cell polarity. Oncogene 27:7018-30 (2008) doi:10.1038/onc.2008.351
- Jayshree RS et al. Cell intrinsic & extrinsic factors in cervical carcinogenesis. Indian J Med Res 130:286-95 (2009)
- Garnett TO and Duerksen-Hughes PJ. Modulation of apoptosis by human papillomavirus (HPV) oncoproteins. Arch Virol 151:2321-35 (2006) doi:10.1007/s00705-006-0821-0
- Zhang L et al. The role of the PI3K/Akt/mTOR signalling pathway in human cancers induced by infection with human papillomaviruses. Mol Cancer 14:87 (2015) doi:10.1186/s12943-015-0361-x
- Venuti A et al. Papillomavirus E5: the smallest oncoprotein with many functions. Mol Cancer 10:140 (2011) doi:10.1186/1476-4598-10-140
- DiMaio D and Mattoon D. Mechanisms of cell transformation by papillomavirus E5 proteins. Oncogene 20:7866-73 (2001) doi:10.1038/sj.onc.1204915
- Ganguly N. Human papillomavirus-16 E5 protein: oncogenic role and therapeutic value. Cell Oncol (Dordr) 35:67-76 (2012) doi:10.1007/s13402-011-0069-x
- DiMaio D and Petti LM. The E5 proteins. Virology 445:99-114 (2013) doi:10.1016/j.virol.2013.05.006
- De Marco F. Oxidative stress and HPV carcinogenesis. Viruses 5:708-31 (2013) doi:10.3390/v5020708
- Wieringa HW et al. Breaking the DNA damage response to improve cervical cancer treatment. Cancer Treat Rev 42:30-40 (2016) doi:10.1016/j.ctrv.2015.11.008
- Chung CH and Gillison ML. Human papillomavirus in head and neck cancer: its role in pathogenesis and clinical implications. Clin Cancer Res 15:6758-62 (2009) doi:10.1158/1078-0432.CCR-09-0784
- Koromilas AE et al. Control of interferon signaling in human papillomavirus infection. Cytokine Growth Factor Rev 12:157-70 (2001) doi:10.1016/S1359-6101(00)00023-X
- Park JS et al. Inactivation of interferon regulatory factor-1 tumor suppressor protein by HPV E7 oncoprotein. Implication for the E7-mediated immune evasion mechanism in cervical carcinogenesis. J Biol Chem 275:6764-9 (2000) doi:10.1074/jbc.275.10.6764
- Sandberg A et al. Tumor proteomics by multivariate analysis on individual pathway data for characterization of vulvar cancer phenotypes. Mol Cell Proteomics 11:M112.016998 (2012) doi:10.1074/mcp.M112.016998
- Zwerschke W et al. Modulation of type M2 pyruvate kinase activity by the human papillomavirus type 16 E7 oncoprotein. Proc Natl Acad Sci U S A 96:1291-6 (1999) PMID:9990017
- Lu Z et al. Human papillomavirus 16 E6 oncoprotein interferences with insulin signaling pathway by binding to tuberin. J Biol Chem 279:35664-70 (2004) doi:10.1074/jbc.M403385200
- Xu M et al. NFX1 interacts with mSin3A/histone deacetylase to repress hTERT transcription in keratinocytes. Mol Cell Biol 28:4819-28 (2008) doi:10.1128/MCB.01969-07
- Raff AB et al. The evolving field of human papillomavirus receptor research: a review of binding and entry. J Virol 87:6062-72 (2013) doi:10.1128/JVI.00330-13
- PubMed ids linked to this entry: 10702232, 10793105, 11325599, 11486705, 11753669, 15175323, 15342967, 15956361, 16259056, 16862386, 17645777, 18505829, 19029942, 19156753, 19684440, 19861444, 19901438, 20592731, 21954943, 22078316, 22262402, 22499770, 23164805, 23175122, 23403708, 23536685, 23731971, 24316445, 25752815, 26008697, 26022660, 26147797, 26289783, 26295406, 26643553, 26797638, 9990017
